3-amino-1-methyl-5H-pyrido(4,3-b)indole
Mus musculus, Comparative Toxicogenomics Database, MeSH C019133

3-amino-1-methyl-5H-pyrido(4,3-b)indole results in decreased activity of protein:
- Por (PMID 12744663)
- Tph1 (PMID 1989631)

3-amino-1-methyl-5H-pyrido(4,3-b)indole results in increased activity of protein:
- Cyp1a2 (PMID 12744663)

Interactions in context:
- CYP1A2 protein affects the susceptibility to 3-amino-1-methyl-5H-pyrido(4,3-b)indole (PMID 19140158)
- 3-amino-1-methyl-5H-pyrido(4,3-b)indole promotes the reaction [purpurin anthraquinone results in increased activity of POR protein] (PMID 12744663)
